urobilinogen + 2 A = (4Z,15Z)-mesobilirubin IXalpha + 2 AH2
Rhea reaction RHEA:79063

Left side:
- urobilinogen [urobilinogen(2−)]: CHEBI:228218; formula C33H42N4O6, charge -2; SMILES CCC1=C(C)C(Cc2[nH]c(Cc3[nH]c(CC4NC(=O)C(C)=C4CC)c(C)c3CCC(=O)[O-])c(CCC(=O)[O-])c2C)NC1=O
- 2 x A [hydrogen acceptor]: CHEBI:13193; formula R, charge 0; SMILES *
Right side:
- (4Z,15Z)-mesobilirubin IXalpha [(4Z,15Z)-mesobilirubin IXα(2−)]: CHEBI:229696; formula C33H38N4O6, charge -2; SMILES CCC1=C(C)/C(=C/c2[nH]c(Cc3[nH]c(/C=C4\NC(=O)C(C)=C4CC)c(C)c3CCC(=O)[O-])c(CCC(=O)[O-])c2C)NC1=O
- 2 x AH2 [hydrogen donor]: CHEBI:17499; formula H2R, charge 0; SMILES [H]*[H]
Reaction SMILES (left to right): CCC1=C(C)C(CC2=C(C)C(CCC(=O)[O-])=C(CC3=C(CCC(=O)[O-])C(C)=C(CC4NC(=O)C(C)=C4CC)N3)N2)NC1=O.*.*>>CCC1=C(C)/C(=C/C2=C(C)C(CCC(=O)[O-])=C(CC3=C(CCC(=O)[O-])C(C)=C(/C=C4\NC(=O)C(C)=C4CC)N3)N2)NC1=O.[H]*[H].[H]*[H]
Status: approved, chemically balanced.

Enzymes curated in Swiss-Prot (3 proteins, 3 organisms):
- Clostridioides difficile (strain CD3): bilR, Bilirubin reductase (P0DXD0; physiological direction right-to-left; curator inference; PMID:38172624)
- Clostridium symbiosum (strain WAL-14163): bilR, Bilirubin reductase (E7GT89; physiological direction right-to-left; curator inference; PMID:38172624)
- Mediterraneibacter gnavus (strain CC55_001C): bilR, Bilirubin reductase (A0A829NF98; physiological direction right-to-left; curator inference; PMID:38172624)

Literature: PMID:38172624
